One subsystem of Recon3D, a genome-scale metabolic model of Homo sapiens, version 3.01: 151 reactions and 72 genes.

1. Hydrogen Peroxide Synthesis (NADPH Dependent), EC 1.6.3.1
   Oxygen + H+ + NADPH => Hydrogen Peroxide + NADP+  (cytosol)
   Genes: DUOX1 or DUOX2 or DUOX1
   Evidence: PMID 15677770, 15972824
   Note: SAB lumped reaction--first O2 goes to superoxide radical, then dismutes to H2O2

2. Tyrosine 3-Monooxygenase, EC 1.14.16.2
   Oxygen + 5,6,7,8-Tetrahydrobiopterin + L-Tyrosine => L-Dopa + 4A-Hydroxytetrahydrobiopterin  (cytosol)
   Genes: TH or TH or TH
   Evidence: PMID 10727395, 9920892
   Note: SAB  unlumped form based on PMID 10727395

3. 3-Hydroxy-L-Tyrosine Carboxy-Lyase, EC 4.1.1.28
   H+ + L-Dopa => CO2 + Dopamine  (cytosol)
   Genes: DDC

4. 4- (2-Aminoethyl)-1, 2-Benzenediol:Oxygen Oxidoreductase (Deaminating) (Flavin-Containing), EC 1.4.3.6
   H2O + Oxygen + Dopamine => Hydrogen Peroxide + Ammonium + 3,4-Dihydroxyphenylacetaldehyde  (cytosol)
   Genes: MAOB or AOC3 or AOC1 or AOC2 or AOC2 or MAOA
   Evidence: PMID 15035803, 8920635, 9653080

5. 3, 4-Dihydroxyphenylacetaldehyde:NAD+ Oxidoreductase, EC 1.2.1.5
   H2O + NAD+ + 3,4-Dihydroxyphenylacetaldehyde => 2 H+ + NADH + (3,4-Dihydroxyphenyl)Acetate  (cytosol)
   Genes: ALDH3A1 or ALDH3B2 or ALDH1A3 or ALDH3B1
   Evidence: PMID 11306106, 2071588

6. 3, 4-Dihydroxyphenylacetate:Amet O-Methyltransferase, EC 2.1.1.6
   (3,4-Dihydroxyphenyl)Acetate + S-Adenosyl-L-Methionine => H+ + S-Adenosyl-L-Homocysteine + Homovanillate  (cytosol)
   Genes: COMT or COMT
   Evidence: PMID 1847521

7. 3-Methoxy-4-Hydroxyphenylacetaldehyde:NAD+ Oxidoreductase, EC 1.2.1.5
   H2O + NAD+ + (4-Hydroxy-3-Methoxyphenyl)Acetaldehyde <=> 2 H+ + NADH + Homovanillate  (cytosol)
   Genes: ALDH3A1 or ALDH3B1 or ALDH3B2 or ALDH1A3
   Evidence: PMID 6422947, 9732974

8. 3, 4-Dihydroxyphenylacetaldehyde:NADP+ Oxidoreductase, EC 1.2.1.5
   H2O + NADP+ + 3,4-Dihydroxyphenylacetaldehyde <=> 2 H+ + NADPH + (3,4-Dihydroxyphenyl)Acetate  (cytosol)
   Genes: ALDH3B2 or ALDH3B1 or ALDH3A1
   Evidence: PMID 11306106, 2071588

9. RE1927, EC 3.1.2.2
   3,4-Dihydroxyphenylacetaldehyde + Dopamine <=> H2O + (R,S)-Norlaudanosoline  (cytosol)
   Evidence: PMID 10556560, 8891913

10. 3, 4-Dihydroxyphenylethanol:NADP+ Reductase, EC 1.1.1.2
   H+ + NADPH + 3,4-Dihydroxyphenylacetaldehyde => NADP+ + 3,4-Dihydroxyphenylethanol  (cytosol)
   Genes: AKR1A1
   Evidence: PMID 10797558
   Note: 3,4-Dihydroxyphenylacetaldehyde (DOPAL) is oxidized to 3,4-dihydroxyphenylethanol by aldehyde or aldose reductase.

11. Dopamine Beta-Monooxygenase, EC 1.14.17.1
   Oxygen + H+ + Dopamine + L-Ascorbate => H2O + Norepinephrine + Dehydroascorbide  (cytosol)
   Genes: MOXD1 or DBH

12. 4-[ (1R)-2-Amino-1-Hydroxyethyl]-1, 2-Benzenediol:Oxygen Oxidoreductase (Deaminating) (Flavin-Containing), EC 1.4.3.4
   H2O + Oxygen + Norepinephrine => Hydrogen Peroxide + Ammonium + 3,4-Dihydroxymandelaldehyde  (cytosol)
   Genes: MAOA or MAOB
   Evidence: PMID 15035803, 8920635, 9653080

13. 3, 4-Dihydroxyphenylethyleneglycol:NAD+ Oxidoreductase, EC 1.1.1.1
   H+ + NADH + 3,4-Dihydroxymandelaldehyde <=> NAD+ + 3,4-Dihydroxyphenylethyleneglycol  (cytosol)
   Genes: ADH6 or ADH4 or (ADH1B and ADH1A) or ADH7 or (ADH1C and ADH1A) or ADH5 or ADHFE1 or (ADH1B and ADH1C)
   Evidence: PMID 3466164

14. 3, 4-Dihydroxymandelaldehyde:NAD+ Oxidoreductase, EC 1.2.1.5
   H2O + NAD+ + 3,4-Dihydroxymandelaldehyde => 2 H+ + NADH + 3,4-Dihydroxymandelate  (cytosol)
   Genes: ALDH3B1 or ALDH3A1 or ALDH1A3
   Evidence: PMID 10424772, 12616643

15. 3, 4-Dihydroxymandelaldehyde:NADP+ Oxidoreductase, EC 1.2.1.5
   H2O + NADP+ + 3,4-Dihydroxymandelaldehyde <=> 2 H+ + NADPH + 3,4-Dihydroxymandelate  (cytosol)
   Genes: ALDH3B1 or ALDH3B2
   Evidence: PMID 10424772, 12616643

16. Noradrenaline N-Methyltransferase, EC 2.1.1.28
   S-Adenosyl-L-Methionine + Norepinephrine => H+ + S-Adenosyl-L-Homocysteine + Adrenaline  (cytosol)
   Genes: PNMT

17. 4-[ (1R)-1-Hydroxy-2- (Methylamino)Ethyl]-1, 2-Benzenediol:Oxygen Oxidoreductase (Deaminating) (Flavin-Containing), EC 1.4.3.4
   H2O + Oxygen + Adrenaline => Hydrogen Peroxide + 3,4-Dihydroxymandelaldehyde + Methylammonium  (cytosol)
   Genes: MAOA or MAOB
   Evidence: PMID 15035803, 8920635, 9653080

18. Methylamine Oxidase, EC 1.4.3.6
   H2O + Oxygen + Methylammonium => Hydrogen Peroxide + Ammonium + Formaldehyde  (cytosol)
   Genes: AOC3 or AOC1 or AOC2 or AOC2
   Evidence: PMID 11136547, 14715500, 9131641

19. Formaldehyde Dehydrogenase, EC 1.2.1.1
   NAD+ + Reduced Glutathione + Formaldehyde <=> H+ + NADH + S-Formylglutathionate  (cytosol)
   Genes: ADH5
   Evidence: PMID 4436331, 8460164

20. S-Formylglutathione Hydralase, EC 3.1.2.12
   H2O + S-Formylglutathionate => H+ + Formate + Reduced Glutathione  (cytosol)
   Genes: ESD
   Evidence: PMID 4436331, 8460164

21. Glutathione Transferase, EC 2.5.1.18
   Reduced Glutathione + L-Dopaquinone <=> 5-S-Glutathionyl-L-Dopa  (cytosol)
   Evidence: PMID 10903891

22. Glutathione Transferase, EC 2.5.1.18
   Reduced Glutathione + Dopamine O-Quinone <=> 5-S-Glutathionyl-Dopamine  (cytosol)
   Evidence: PMID 10903891, 9164836

23. Glutathione Transferase, EC 2.5.1.18
   Reduced Glutathione + Adrenochrome <=> 5-S-Glutathionyl-Adrenochrome Hydroquinone  (cytosol)
   Evidence: PMID 9038184, 9164836

24. Glutathione Transferase, EC 2.5.1.18
   Reduced Glutathione + Noradrenochrome <=> 5-S-Glutathionyl-Noradrenochrome Hydroquinone  (cytosol)
   Evidence: PMID 9038184, 9164836

25. Glutathione Transferase, EC 2.5.1.18
   Reduced Glutathione + L-Dopachromate <=> 5-S-Glutathionyl-Dopachrome Hydroquinone  (cytosol)
   Evidence: PMID 10903891

26. Glutathione Transferase, EC 2.5.1.18
   Reduced Glutathione + Dopaminochrome <=> 5-S-Glutathionyl-Aminochrome Reduced  (cytosol)
   Evidence: PMID 10783391, 12042665, 12618591, 12720545, 14742434, 1885604, 2034681, 2345169, 7587384, 7789971, 8276420, 8307579, 8473333, 8617495, 8703034, 9278457, 9396740, 9417084, 9480897, 9503014

27. 2, 3-Dihydro-1H-Indole-5, 6-Dione Glutathione Conjugation, EC 2.5.1.18
   Reduced Glutathione + 2,3-Dihydro-1H-Indole-5,6-Dione <=> 4-S-Glutathionyl-5,6-Dihydroxyindoline  (cytosol)
   Genes: GSTM2
   Evidence: PMID 24548101

28. RE2130, EC 2.7.1.68
   Dopamine + Formaldehyde <=> H2O + 6,7-Dihydroxy-1,2,3,4-Tetrahydroisoquinoline  (cytosol)
   Evidence: PMID 8891913

29. RE2131, EC 2.7.1.68
   Adrenaline + Formaldehyde <=> H2O + H+ + N-Methyl-4,6,7-Trihydroxy-1,2,3,4-Tetrahydroisoquinoline  (cytosol)
   Evidence: PMID 8891913

30. RE2132
   Norepinephrine + Formaldehyde <=> H2O + 4,6,7-Trihydroxy-1,2,3,4-Tetrahydroisoquinoline  (cytosol)
   Evidence: PMID 8891913

31. S-Adenosyl-L-Methionine:Catechol O-Methyltransferase, EC 2.1.1.6
   S-Adenosyl-L-Methionine + Adrenaline => H+ + S-Adenosyl-L-Homocysteine + Metanephrine  (cytosol)
   Genes: COMTD1
   Evidence: PMID 7897657
   Note: copied SAB's original NJ

32. Methionine Synthase, EC 2.1.1.13
   Adrenaline => 5 H+ + Adrenochrome  (cytosol)

33. NADPH:Quinone Reductase, EC 1.6.5.5
   NADPH + 2 Adrenochrome <=> H+ + NADP+ + 2 Adrenochrome O-Semiquinone  (cytosol)
   Evidence: PMID 9164836

34. Norepinephrine Sulfotransferase, EC 2.8.2.1
   3'-Phosphoadenylyl Sulfate + Norepinephrine => H+ + Adenosine 3,5-Bismonophosphate + Sulfate Derivative Of Norepinephrine  (cytosol)
   Genes: SULT1A3 or SULT1A3 or SULT1A3
   Evidence: PMID 11535246, 15293241
   Note: RS/TV (6/14/05)

35. S-Adenosyl-L-Methionine:Catechol O-Methyltransferase, EC 2.1.1.6
   S-Adenosyl-L-Methionine + Norepinephrine => H+ + S-Adenosyl-L-Homocysteine + L-Normetanephrine  (cytosol)
   Genes: COMT or COMTD1 or COMT

36. Monoamine Oxidase (L-Normetanephrine), EC 1.4.3.4
   H2O + Oxygen + L-Normetanephrine => Hydrogen Peroxide + Ammonium + 3-Methoxy-4-Hydroxyphenylglycolaldehyde  (cytosol)
   Genes: MAOA or MAOB
   Evidence: PMID 15035803, 8920635, 9653080

37. 3-Methoxy-4-Hydroxyphenylglycolaldehyde:NAD+ Oxidoreductase, EC 1.2.1.5
   H2O + NAD+ + 3-Methoxy-4-Hydroxyphenylglycolaldehyde => 2 H+ + NADH + 3-Methoxy-4-Hydroxymandelate  (cytosol)
   Genes: ALDH3B2 or ALDH1A3 or ALDH3B1 or ALDH3A1

38. 3-Methoxy-4-Hydroxyphenylglycolaldehyde:NADP+ Oxidoreductase, EC 1.2.1.5
   H2O + NADP+ + 3-Methoxy-4-Hydroxyphenylglycolaldehyde <=> 2 H+ + NADPH + 3-Methoxy-4-Hydroxymandelate  (cytosol)
   Genes: ALDH3B2 or ALDH1A3 or ALDH3B1 or ALDH3A1

39. Dopamine:Amet O-Methyltransferase, EC 2.1.1.6
   S-Adenosyl-L-Methionine + Dopamine => H+ + S-Adenosyl-L-Homocysteine + 3-Methoxytyramine  (cytosol)
   Genes: COMT or COMT
   Evidence: PMID 1847521

40. 3-Methoxytyramine:Oxygen Oxidoreductase (Deaminating), EC 1.4.3.4
   H2O + Oxygen + 3-Methoxytyramine => Hydrogen Peroxide + Ammonium + (4-Hydroxy-3-Methoxyphenyl)Acetaldehyde  (cytosol)
   Genes: MAOA or MAOB
   Evidence: PMID 10867119

41. RE1925
   3-Methoxytyramine + Acetaldehyde <=> H2O + N-Methylsalsolinol  (cytosol)
   Evidence: PMID 10556560, 8891913

42. Dopamine Sulfotransferase, EC 2.8.2.1
   3'-Phosphoadenylyl Sulfate + Dopamine => H+ + Adenosine 3,5-Bismonophosphate + Dopamine 3-O-Sulfate  (cytosol)
   Genes: SULT1A2 or SULT1A1 or SULT1A2 or SULT1A3 or SULT1A1 or SULT1A3 or SULT1A1 or SULT1A1 or SULT1A3 or SULT1A1
   Evidence: PMID 11535246, 15293241
   Note: RS/TV (6/14/2005)

43. RE1918
   Dopamine + Acetaldehyde <=> H2O + (-)-Salsolinol  (cytosol)
   Evidence: PMID 10556560, 8891913

44. Catechol O-Methyltransferase, EC 2.1.1.6
   S-Adenosyl-L-Methionine + (-)-Salsolinol => H+ + S-Adenosyl-L-Homocysteine + (-)-Salsoline  (cytosol)
   Evidence: PMID 10556560, 8891913

45. Catechol O-Methyltransferase, EC 2.1.1.6
   S-Adenosyl-L-Methionine + (-)-Salsolinol => H+ + S-Adenosyl-L-Homocysteine + N-Methylsalsolinol  (cytosol)
   Evidence: PMID 10556560, 8891913

46. RE2384
   S-Adenosyl-L-Methionine + (-)-Salsolinol => H+ + S-Adenosyl-L-Homocysteine + (R)-1,2-Dimethyl-5,6-Dihydroxy-Tetrahydroisoquinoline  (cytosol)
   Evidence: PMID 11008878

47. RE1919
   Pyruvate + Dopamine <=> H2O + Salsolinol 1-Carboxylate  (cytosol)
   Evidence: PMID 10556560, 8891914

48. Catechol O-Methyltransferase, EC 2.1.1.6
   S-Adenosyl-L-Methionine + Salsolinol 1-Carboxylate => H+ + S-Adenosyl-L-Homocysteine + Salsoline-1-Carboxylate  (cytosol)
   Evidence: PMID 10556560, 8891913

49. Aromatic-L-Amino-Acid Decarboxylase, EC 4.1.1.28
   Salsolinol 1-Carboxylate <=> 2 H+ + CO2 + 1,2-Dehydrosalsolinol  (cytosol)
   Evidence: PMID 10556560, 8891913

50. Peroxidase, EC 1.11.1.7
   Hydrogen Peroxide + Dopamine => 2 H2O + Dopamine O-Quinone  (cytosol)
   Genes: TPO or PRDX6
   Evidence: PMID 9164836

51. Dopamine-O-Quinone Oxidase
   Hydrogen Peroxide + Dopamine O-Quinone => H2O + 6-Hydroxydopamine-Quinone  (cytosol)
   Evidence: PMID 10563835
   Note: Spontaneous reaction. 6-hydroxydopamine, an oxidized dopamine derivative, can cause selective destruction of peripheral catecholaminergic nerve endings

52. Dopamine O-Quinone Cyclization
   Dopamine O-Quinone => H+ + Leukoaminochrome  (cytosol)
   Evidence: PMID 24548101
   Note: Spontaneous. SS fixed the mass and charge imbalance, by adding a proton to the product side.

53. Leukoaminochrome Autoxidation
   Oxygen + Leukoaminochrome => Hydrogen Peroxide + 2,3-Dihydro-1H-Indole-5,6-Dione  (cytosol)
   Evidence: PMID 22966478
   Note: Spontaneous. Autoxidation.

54. Dt-Diaphorase: NADP Quinone Oxireductase
   H+ + NADPH + 2,3-Dihydro-1H-Indole-5,6-Dione => NADP+ + Leukoaminochrome  (cytosol)
   Genes: NQO1
   Evidence: PMID 22966478
   Note: DT-diaphorase is present in DN, two electron reduction.

55. Dt-Diaphorase: NAD Quinone Oxireductase
   H+ + NADH + 2,3-Dihydro-1H-Indole-5,6-Dione => NAD+ + Leukoaminochrome  (cytosol)
   Genes: NQO1
   Evidence: PMID 22966478
   Note: DT-diaphorase is present in DN, two electron reduction.

56. 2, 3-Dihydro-1H-Indole-5, 6-Dione Tautomerization
   2,3-Dihydro-1H-Indole-5,6-Dione <=> Dopaminochrome  (cytosol)
   Note: Spontaneous. Dopaminochrome undergoes rearrangement to 5,6-dihydroxyindole. K = 0.16 +/- 0.02 min-1 The influence of pH seems to be relevant for the rearrangement reaction. The accumula-

57. NADPH:Quinone Reductase, EC 1.6.5.5
   H+ + NADPH + 2 Dopaminochrome <=> NADP+ + 2 Aminochrome O-Semiquinone  (cytosol)

58. Tyrosinase: 5, 6-Dihydroxyindole Oxygen Oxidoreductase, EC 1.14.18.1
   Oxygen + 2 Dopaminochrome => 2 H2O + 2 Indole-5,6-Quinone  (cytosol)
   Genes: TYR
   Evidence: PMID 24548101

59. Dopamine-O-Quinone Cysteine Addition
   L-Cysteine + Dopamine O-Quinone => 5-S-Cysteinyldopamine  (cytosol)
   Evidence: PMID 9952424
   Note: Spontaneous. DA quinone, which readily participates in nucleophilic addition reactions with sulf hydryl groups on free cysteine, glutathione, or cysteine found in protein.

60. Dopamine 4-O-Sulfotransferase, EC 2.8.2.1
   3'-Phosphoadenylyl Sulfate + Dopamine => H+ + Adenosine 3,5-Bismonophosphate + Dopamine 4-O-Sulphate  (cytosol)
   Genes: SULT1A1 or SULT1A3 or SULT1A1 or SULT1A3 or SULT1A1 or SULT1A1 or SULT1A3 or SULT1A1
   Evidence: PMID 23683503
   Note: Dopamine and its metabolites can undergo O-sulfatation before excretion. O-sulfatation occur in both CNS and periphery. Sulfate formation is catalyzed by phenolsulfotransferases (PSTs). For dopamine the most suitable enzymes would be SULT1A1 and SULT1A3.

61. Dopamine 4-O-Glucuronidation, EC 2.4.1.17
   Dopamine + Uridine-5'-Diphosphate-Glucuronate => H+ + Uridine Diphosphate + Dopamine-4-O-Glucuronide  (cytosol)
   Genes: (CHPF and CHSY1) or CHSY3 or CSGALNACT2 or CSGALNACT1
   Evidence: PMID 19116261
   Note: Dopamine and its metabolites can undergo O-glucuronides before excretion. O-glucuronides occur in both CNS and periphery. Dopamine-4-O-glucuronide and Dopamine-3-O-glucuronide are formed in almost equal amounts. Glucuronidation is performed by ER-bound uridine diphosphoglucoronosyltransferases (UGTS)

62. Dopamine 3-O-Glucuronidation, EC 2.4.1.17
   Dopamine + Uridine-5'-Diphosphate-Glucuronate => H+ + Uridine Diphosphate + Dopamine-3-O-Glucuronide  (cytosol)
   Genes: (CHPF and CHSY1) or CHSY3 or CSGALNACT2 or CSGALNACT1
   Evidence: PMID 23683503
   Note: Dopamine and its metabolites can undergo O-glucuronides before excretion. O-glucuronides occur in both CNS and periphery. Dopamine-4-O-glucuronide and Dopamine-3-O-glucuronide are formed in almost equal amounts. Glucuronidation is performed by ER-bound uridine diphosphoglucoronosyltransferases (UGTS)

63. Tyrosinase: Dopamine Oxidation, EC 1.14.18.1
   Oxygen + 2 Dopamine => 2 H2O + 2 Dopamine O-Quinone  (cytosol)
   Genes: TYR
   Evidence: PMID 10563835
   Note: Two electron oxidation of dopamine by tyrosinase

64. Tyrosine:Dopa Oxidase (Dopaquinone Producing 2), EC 1.14.18.1
   Oxygen + 2 L-Dopa => 2 H2O + 2 L-Dopaquinone  (cytosol)
   Genes: TYR
   Evidence: PMID 5294951

65. Dopaquinone Isomerase 1, EC 2.4.1.130
   L-Dopaquinone <=> H+ + 2-Carboxy-2,3-Dihydro-5,6-Dihydroxyindole  (cytosol)
   Evidence: PMID 5294951

66. L-Dopachrome Isomerase 1, EC 1.14.18.1
   Oxygen + 2 2-Carboxy-2,3-Dihydro-5,6-Dihydroxyindole => 2 H2O + 2 L-Dopachromate  (cytosol)
   Genes: TYR
   Evidence: PMID 5294951

67. Dopachrome Tautomerase, EC 5.3.3.12
   L-Dopachromate <=> 5,6-Dihydroxyindole-2-Carboxylate  (cytosol)
   Genes: DCT
   Evidence: PMID 8148378
   Note: ISOMERASE SAB added EC and adjusted compounds for balance

68. Tyrosinase
   5,6-Dihydroxyindole-2-Carboxylate => Melanin  (cytosol)
   Genes: TYRP1
   Evidence: PMID 9434945
   Note: SAB This reaction is probably supposed to be a polymerization, but the details are not known.

69. Tyrosinase, EC 1.14.18.1
   Oxygen + 5,6-Dihydroxyindole-2-Carboxylate => Hydrogen Peroxide + 5,6-Indolequinone-2-Carboxylate  (cytosol)
   Evidence: PMID 11171088

70. HMR_8540, EC 3.1.3.67
   Oxygen + 5,6-Dihydroxyindole-2-Carboxylate + Indole-5,6-Quinone => H2O + Eumelanin  (cytosol)

71. NADPH:Quinone Reductase, EC 1.6.5.5
   NADPH + 2 L-Dopachromate <=> H+ + NADP+ + 2 Dopachrome O-Semiquinone  (cytosol)
   Evidence: PMID 10903891, 12582999

72. RE3198
   H+ + NADH + L-Dopachromate <=> NAD+ + 2-Carboxy-2,3-Dihydro-5,6-Dihydroxyindole  (cytosol)
   Evidence: PMID 11744399

73. L-Dopachrome Decarboxylation
   H+ + L-Dopachromate => CO2 + Dopaminochrome  (cytosol)
   Evidence: PMID 23683503
   Note: Spontaneous. SS fixed the mass and charge imbalance, by adding a proton to the product side.

74. HMR_9733, EC 1.1.1.11
   H+ + L-Dopachromate => CO2 + 5,6-Dihydroxyindole  (cytosol)

75. 5, 6-Dihydroxyindole:Oxygen Oxidoreductase, EC 1.14.18.1
   Oxygen + 2 5,6-Dihydroxyindole => 2 H2O + 2 Indole-5,6-Quinone  (cytosol)
   Genes: TYR

76. RE1915C, EC 1.1.1.184
   L-Cysteine + L-Dopaquinone <=> 5-S-Cysteinyldopa  (cytosol)
   Evidence: PMID 8819121, 8931873

77. RE1917C
   L-Dopaquinone + 5-S-Cysteinyldopa <=> L-Dopa + 5-(S-L-Cysteinyl)-Dopaquinone  (cytosol)
   Evidence: PMID 10903891

78. Catechol O-Methyltransferase, EC 2.1.1.6
   S-Adenosyl-L-Methionine + L-Dopa => H+ + S-Adenosyl-L-Homocysteine + 3-O-Methyldopa  (cytosol)
   Evidence: PMID 12075857

79. Formation of Vanilpyruvic Acid from Vanilalanine, EC 2.6.1.2
   2-Oxoglutarate + 3-O-Methyldopa <=> L-Glutamate + Vanilpyruvic Acid  (cytosol)
   Genes: GPT or GPT2
   Note: Aromatic l-aminoacid decarboxylase (AADC) deficiency is a neurotransmitter defect leading to a combined deficiency of catecholamines and serotonin. Patients are usually detected in infancy due to developmental delay, hypotonia, and extrapyramidal movements. Diagnosis is based on an abnormal neurotransmitter metabolite profile in CSF and reduced AADC activity in plasma. An elevation of vanillactic acid (VLA) has been described as the only abnormality detected in organic acid analysis (OA) of urine. We report a patient who presented in the neonatal period with lethargy, hypotonia, metabolic acid

80. Tyrosine Transaminase, EC 2.6.1.5
   2-Oxoglutarate + L-Tyrosine <=> 3-(4-Hydroxyphenyl)Pyruvate + L-Glutamate  (cytosol)
   Genes: GOT1 or TAT

81. 4-Hydroxyphenylpyruvate:Oxygen Oxidoreductase, EC 1.13.11.27
   Oxygen + 3-(4-Hydroxyphenyl)Pyruvate => CO2 + Homogentisate  (cytosol)
   Genes: HPD

82. Homogentisate:Oxygen 1, 2-Oxidoreductase (Decyclizing), EC 1.13.11.5
   Oxygen + Homogentisate => H+ + 4-Maleylacetoacetate  (cytosol)
   Genes: HGD

83. Maleylacetoacetate Isomerase, EC 5.2.1.2
   4-Maleylacetoacetate => 4-Fumarylacetoacetate  (cytosol)
   Genes: GSTZ1 or GSTZ1 or GSTZ1
   Evidence: PMID 10373324

84. Fumarylacetoacetase, EC 3.7.1.2
   H2O + 4-Fumarylacetoacetate => H+ + Acetoacetate + Fumarate  (cytosol)
   Genes: FAH

85. Alternative Route for Formation of Succinylacetone, from Fumarylacetoacetate
   H+ + NADH + 4-Fumarylacetoacetate => NAD+ + Succinyl-Acetoacetate  (cytosol)
   Evidence: PMID 270706, 8790725, 12052898, 16448836, 7246125, 8776026
   Note: Succinylacetone (III, cf. Fig. 1) is not known to occur as an intermediate in any metabolic pathway. Two structurally related compounds, maleylacetoacetate (IV) and fumarylacetoacetate (V), occur as intermediates in the normal degradation of tyrosine. If these compounds were reduced in vivo, succinylacetoacetate (VI) would be formed. The accumulation of metabolites of maleylacetoacetate or fumarylacetoacetate would imply a low activity for one or both enzymes involved in the metabolism of these compounds-i.e., maleylacetoacetate isomerase (4-maleylacetoacetate cistrans-isomerase, EC 5.2.1.2) a

86. Alternative Route for Formation of Succinylacetone, from Succinyl-Acetoacetate
   H+ + Succinyl-Acetoacetate => CO2 + Succinylacetone  (cytosol)
   Evidence: PMID 270706, 8790725, 12052898, 16448836, 7246125, 8776026
   Note: one proton added to reactant side for mass and charge balancing. Succinylacetone and succinylacetoacetate presumably originate from maleylacetoacetate or fumarylacetoacetate, or both, and their accumulation indicates a block at the fumarylacetoacetase (EC 3.7.1.2) step in the degradation of tyrosine. We suggest that the severe liver and kidney damage in hereditary tyrosinemia may be due to the accumulation of these tyrosine metabolites and that the primary enzyme defect in hereditary tyrosinemia may be decreased activity of fumarylacetoacetase.

87. Alternative Route for Formation of Succinylacetone, from Maleylacetoacetate
   H+ + NADH + 4-Maleylacetoacetate => NAD+ + Succinyl-Acetoacetate  (cytosol)
   Evidence: PMID 270706, 8790725, 12052898, 16448836, 7246125, 8776026
   Note: Succinylacetone (III, cf. Fig. 1) is not known to occur as an intermediate in any metabolic pathway. Two structurally related compounds, maleylacetoacetate (IV) and fumarylacetoacetate (V), occur as intermediates in the normal degradation of tyrosine. If these compounds were reduced in vivo, succinylacetoacetate (VI) would be formed. The accumulation of metabolites of maleylacetoacetate or fumarylacetoacetate would imply a low activity for one or both enzymes involved in the metabolism of these compounds-i.e., maleylacetoacetate isomerase (4-maleylacetoacetate cistrans-isomerase, EC 5.2.1.2) a

88. HMR 4702, EC 4.1.1.-
   Oxygen + NADPH + Homogentisate => H2O + NADP+ + CO2 + Gentisate Aldehyde  (cytosol)

89. Formation of Vanil-Lactate
   H+ + NADH + Vanilpyruvic Acid <=> NAD+ + Vanil-Lactate  (cytosol)
   Note: Aromatic l-aminoacid decarboxylase (AADC) deficiency is a neurotransmitter defect leading to a combined deficiency of catecholamines and serotonin. Patients are usually detected in infancy due to developmental delay, hypotonia, and extrapyramidal movements. Diagnosis is based on an abnormal neurotransmitter metabolite profile in CSF and reduced AADC activity in plasma. An elevation of vanillactic acid (VLA) has been described as the only abnormality detected in organic acid analysis (OA) of urine. We report a patient who presented in the neonatal period with lethargy, hypotonia, metabolic acid

90. L-Tyrosine Carboxy-Lyase, EC 4.1.1.28
   H+ + L-Tyrosine => CO2 + Tyramine  (cytosol)
   Genes: DDC
   Evidence: PMID 6131938
   Note: SAB  KEGG also says EC 4.1.1.28

91. Tyramine Sulfotransferase, EC 2.8.2.1
   3'-Phosphoadenylyl Sulfate + Tyramine => H+ + Adenosine 3,5-Bismonophosphate + Tyramine O-Sulfate  (cytosol)
   Genes: SULT1A3 or SULT1A3 or SULT1A1 or SULT1A1 or SULT1A1 or SULT1A3 or SULT1A1 or SULT1A1
   Evidence: PMID 11535246, 15293241
   Note: TV/RS (6/14/05)

92. Tyramine:Oxygen Oxidoreductase (Deaminating) (Flavin-Containing) (Cytosol), EC 1.4.3.6
   H2O + Oxygen + Tyramine => Hydrogen Peroxide + Ammonium + (4-Hydroxyphenyl)Acetaldehyde  (cytosol)
   Genes: MAOA or MAOB
   Evidence: PMID 11336106, 14697899, 8255365
   Note: SAB also 1.4.3.4

93. 4-Hydroxyphenylacetaldehyde:NADP+ Oxidoreductase, EC 1.2.1.5
   H2O + NADP+ + (4-Hydroxyphenyl)Acetaldehyde <=> 2 H+ + NADPH + 4-Hydroxyphenylacetate  (cytosol)
   Genes: ALDH3B2 or ALDH1A3 or ALDH3B1 or ALDH3A1
   Evidence: PMID 3753983

94. RE2049, EC 2.1.1.6
   4-Hydroxyphenylacetate + Nitrite <=> 2 H+ + 4-Hydroxy-3-Nitrophenylacetate  (cytosol)
   Evidence: PMID 9586954

95. Catechol O-Methyltransferase, EC 2.1.1.6
   S-Adenosyl-L-Methionine + Tyramine => H+ + S-Adenosyl-L-Homocysteine + N-Methyltyramine  (cytosol)
   Evidence: PMID 10552930, 9813302

96. Formation of Dopamine
   Oxygen + H+ + NADPH + Tyramine => H2O + NADP+ + Dopamine  (cytosol)
   Evidence: PMID 23683503
   Note: Tyramine produces dopamine via alterantive dopamine biosynthesis pathway, via CYP2D catalysis

97. Tyrosine:Dopa Oxidase, EC 1.14.18.1
   Oxygen + 2 L-Tyrosine => 2 L-Dopa  (cytosol)
   Genes: TYR
   Evidence: PMID 5294951

98. Tyrosine Transaminase, Mitochondrial, EC 2.6.1.5
   2-Oxoglutarate + L-Tyrosine <=> 3-(4-Hydroxyphenyl)Pyruvate + L-Glutamate  (mitochondrion)
   Genes: TAT or GOT2
   Evidence: PMID 1973834

99. Steryl-Sulfatase, EC 3.1.6.2
   H2O + 3,3-Diiodo-L-Thyronine 4-O-Sulfate <=> H+ + Sulfate + 3,3-Diiodo-L-Thyronine  (Golgi apparatus)
   Genes: STS
   Evidence: PMID 11861502, 2765556, 3988241, 7263841, 8767510

100. Steryl-Sulfatase, EC 3.1.6.2
   H2O + 3,5-Diiodo-L-Thyronine 4-O-Sulfate <=> H+ + Sulfate + 3,5-Diiodo-L-Thyronine  (Golgi apparatus)
   Genes: STS
   Evidence: PMID 11861502, 2765556, 3988241, 7263841, 8767510

101. Steryl-Sulfatase, EC 3.1.6.2
   H2O + 3-Monoiodo-L-Thyronine 4-O-Sulfate <=> H+ + Sulfate + 3-Monoiodo-L-Thyronine  (Golgi apparatus)
   Genes: STS
   Evidence: PMID 11861502, 2765556, 3988241, 7263841, 8767510

102. Steryl-Sulfatase, EC 3.1.6.2
   H2O + 3,3-Diiodo-L-Thyronine 4-O-Sulfate <=> H+ + Sulfate + 3,3-Diiodo-L-Thyronine  (endoplasmic reticulum)
   Genes: STS
   Evidence: PMID 11861502, 2765556, 3988241, 7263841, 8767510

103. Glucuronosyltransferase, EC 2.4.1.17
   Uridine-5'-Diphosphate-Glucuronate + 3,3-Diiodo-L-Thyronine => H+ + Uridine Diphosphate + 3,3-Diiodo-L-Thyronine-Beta-D-Glucuronoside  (endoplasmic reticulum)
   Genes: UGT1A9 or UGT2B11 or UGT2B17 or UGT2B4 or UGT2B7 or UGT1A6 or UGT1A4 or UGT1A3 or UGT1A5 or UGT2B10 or UGT2B15 or UGT2B28 or UGT1A7 or UGT1A10 or UGT1A1
   Evidence: PMID 7263841

104. Steryl-Sulfatase, EC 3.1.6.2
   H2O + 3,5-Diiodo-L-Thyronine 4-O-Sulfate <=> H+ + Sulfate + 3,5-Diiodo-L-Thyronine  (endoplasmic reticulum)
   Genes: STS
   Evidence: PMID 11861502, 2765556, 3988241, 7263841, 8767510

105. Glucuronosyltransferase, EC 2.4.1.17
   Uridine-5'-Diphosphate-Glucuronate + 3,5-Diiodo-L-Thyronine => H+ + Uridine Diphosphate + 3,5-Diiodo-L-Thyronine-Beta-D-Glucuronoside  (endoplasmic reticulum)
   Genes: UGT1A9 or UGT2B11 or UGT2B17 or UGT2B4 or UGT2B7 or UGT1A6 or UGT1A4 or UGT1A3 or UGT1A5 or UGT2B10 or UGT2B15 or UGT2B28 or UGT1A7 or UGT1A10 or UGT1A1
   Evidence: PMID 3988241, 7263841, 8333863

106. Steryl-Sulfatase, EC 3.1.6.2
   H2O + 3-Monoiodo-L-Thyronine 4-O-Sulfate <=> H+ + Sulfate + 3-Monoiodo-L-Thyronine  (endoplasmic reticulum)
   Genes: STS
   Evidence: PMID 11861502, 2765556, 3988241, 7263841, 8767510

107. Steryl-Sulfatase, EC 3.1.6.2
   H2O + 3,5-Diiodo-L-Thyronine 4-O-Sulfate <=> H+ + Sulfate + 3,5-Diiodo-L-Thyronine  (cytosol)
   Evidence: PMID 11861502, 2765556, 3988241, 7263841, 8767510

108. Glucuronosyltransferase, EC 2.4.1.17
   Uridine-5'-Diphosphate-Glucuronate + 3,5-Diiodo-L-Thyronine => H+ + Uridine Diphosphate + 3,5-Diiodo-L-Thyronine-Beta-D-Glucuronoside  (cytosol)
   Genes: UGT1A1
   Evidence: PMID 3988241, 7263841, 8333863

109. Steryl-Sulfatase, EC 3.1.6.2
   H2O + 3,3-Diiodo-L-Thyronine 4-O-Sulfate <=> H+ + Sulfate + 3,3-Diiodo-L-Thyronine  (cytosol)
   Evidence: PMID 11861502, 2765556, 3988241, 7263841, 8767510

110. RE0912, EC 3.1.2.2
   3'-Phosphoadenylyl Sulfate + 3,3-Diiodo-L-Thyronine => H+ + Adenosine 3,5-Bismonophosphate + 3,3-Diiodo-L-Thyronine 4-O-Sulfate  (cytosol)
   Genes: SULT4A1 or SULT1A3
   Evidence: PMID 10199779, 11397879, 12039030, 8767510, 9463486

111. Glucuronosyltransferase, EC 2.4.1.17
   Uridine-5'-Diphosphate-Glucuronate + 3,3-Diiodo-L-Thyronine => H+ + Uridine Diphosphate + 3,3-Diiodo-L-Thyronine-Beta-D-Glucuronoside  (cytosol)
   Genes: UGT1A1
   Evidence: PMID 7263841

112. Steryl-Sulfatase, EC 3.1.6.2
   H2O + 3-Monoiodo-L-Thyronine 4-O-Sulfate <=> H+ + Sulfate + 3-Monoiodo-L-Thyronine  (cytosol)
   Evidence: PMID 11861502, 2765556, 3988241, 7263841, 8767510

113. Glucuronosyltransferase, EC 2.4.1.17
   Uridine-5'-Diphosphate-Glucuronate + L-Thyroxine => H+ + Uridine Diphosphate + 3,5,3,5-Tetraiodo-L-Thyronine-Beta-D-Glucuronoside  (endoplasmic reticulum)
   Genes: UGT1A9 or UGT2B11 or UGT2B17 or UGT2B4 or UGT2B7 or UGT1A6 or UGT1A4 or UGT1A3 or UGT1A5 or UGT2B10 or UGT2B15 or UGT2B28 or UGT1A7 or UGT1A10 or UGT1A1
   Evidence: PMID 7263841, 8405382

114. Glucuronosyltransferase, EC 2.4.1.17
   Uridine-5'-Diphosphate-Glucuronate + 3,3,5 - Triiodothyronine => H+ + Uridine Diphosphate + 3,3,5-Triiodo-L-Thyronine-Beta-D-Glucuronoside  (cytosol)
   Genes: UGT1A1
   Evidence: PMID 1339448, 7263841, 8405382

115. Glucuronosyltransferase, EC 2.4.1.17
   Uridine-5'-Diphosphate-Glucuronate + 3,3,5 - Triiodothyronine => H+ + Uridine Diphosphate + 3,3,5-Triiodo-L-Thyronine-Beta-D-Glucuronoside  (endoplasmic reticulum)
   Genes: UGT1A9 or UGT2B11 or UGT2B17 or UGT2B4 or UGT2B7 or UGT1A6 or UGT1A4 or UGT1A3 or UGT1A5 or UGT2B10 or UGT2B15 or UGT2B28 or UGT1A7 or UGT1A10 or UGT1A1
   Evidence: PMID 1339448, 7263841, 8405382

116. Glucuronosyltransferase, EC 2.4.1.17
   Uridine-5'-Diphosphate-Glucuronate + 3,3,5-Triiodo-L-Thyronine => H+ + Uridine Diphosphate + 3,5,3-Triiodo-L-Thyronine-Beta-D-Glucuronoside  (endoplasmic reticulum)
   Genes: UGT1A9 or UGT2B11 or UGT2B17 or UGT2B4 or UGT2B7 or UGT1A6 or UGT1A4 or UGT1A3 or UGT1A5 or UGT2B10 or UGT2B15 or UGT2B28 or UGT1A7 or UGT1A10 or UGT1A1
   Evidence: PMID 7263841, 8405382

117. Glucuronosyltransferase, EC 2.4.1.17
   Uridine-5'-Diphosphate-Glucuronate + 3,5,3,5-Tetraiodothyroacetate => H+ + Uridine Diphosphate + 3,5,3,5-Tetraiodothyroacetate-Beta-D-Glucuronoside  (cytosol)
   Genes: UGT1A1
   Evidence: PMID 3090812, 7364927, 8070342, 9633995

118. Glucuronosyltransferase, EC 2.4.1.17
   Uridine-5'-Diphosphate-Glucuronate + 3,5,3,5-Tetraiodothyroacetate => H+ + Uridine Diphosphate + 3,5,3,5-Tetraiodothyroacetate-Beta-D-Glucuronoside  (endoplasmic reticulum)
   Genes: UGT1A9 or UGT2B11 or UGT2B17 or UGT2B4 or UGT2B7 or UGT1A6 or UGT1A4 or UGT1A3 or UGT1A5 or UGT2B10 or UGT2B15 or UGT2B28 or UGT1A7 or UGT1A10 or UGT1A1
   Evidence: PMID 3090812, 7364927, 8070342, 9633995

119. Glucuronosyltransferase, EC 2.4.1.17
   Uridine-5'-Diphosphate-Glucuronate + 3,3,5-Triiodothyroacetate => H+ + Uridine Diphosphate + 3,3,5-Triiodothyroacetate-Beta-D-Glucuronoside  (cytosol)
   Genes: UGT1A1
   Evidence: PMID 2229315, 8070342, 9633995

120. Glucuronosyltransferase, EC 2.4.1.17
   Uridine-5'-Diphosphate-Glucuronate + 3,3,5-Triiodothyroacetate => H+ + Uridine Diphosphate + 3,3,5-Triiodothyroacetate-Beta-D-Glucuronoside  (endoplasmic reticulum)
   Genes: UGT1A9 or UGT2B11 or UGT2B17 or UGT2B4 or UGT2B7 or UGT1A6 or UGT1A4 or UGT1A3 or UGT1A5 or UGT2B10 or UGT2B15 or UGT2B28 or UGT1A7 or UGT1A10 or UGT1A1
   Evidence: PMID 2229315, 8070342, 9633995

121. Glucuronosyltransferase, EC 2.4.1.17
   Uridine-5'-Diphosphate-Glucuronate + 3,5,3-Triiodothyroacetate => H+ + Uridine Diphosphate + 3,5,3-Triiodothyroacetate-Beta-D-Glucuronoside  (cytosol)
   Genes: UGT1A1
   Evidence: PMID 2229315, 8070342, 9633995

122. Glucuronosyltransferase, EC 2.4.1.17
   Uridine-5'-Diphosphate-Glucuronate + 3,5,3-Triiodothyroacetate => H+ + Uridine Diphosphate + 3,5,3-Triiodothyroacetate-Beta-D-Glucuronoside  (endoplasmic reticulum)
   Genes: UGT1A9 or UGT2B11 or UGT2B17 or UGT2B4 or UGT2B7 or UGT1A6 or UGT1A4 or UGT1A3 or UGT1A5 or UGT2B10 or UGT2B15 or UGT2B28 or UGT1A7 or UGT1A10 or UGT1A1
   Evidence: PMID 2229315, 8070342, 9633995

123. Glucuronosyltransferase, EC 2.4.1.17
   Uridine-5'-Diphosphate-Glucuronate + 3,5-Diiodothyroacetate => H+ + Uridine Diphosphate + 3,5-Diiodothyroacetate-Beta-D-Glucuronoside  (cytosol)
   Genes: UGT1A1
   Evidence: PMID 2627761, 7410532, 8070342, 9633995

124. Glucuronosyltransferase, EC 2.4.1.17
   Uridine-5'-Diphosphate-Glucuronate + 3,5-Diiodothyroacetate => H+ + Uridine Diphosphate + 3,5-Diiodothyroacetate-Beta-D-Glucuronoside  (endoplasmic reticulum)
   Genes: UGT1A9 or UGT2B11 or UGT2B17 or UGT2B4 or UGT2B7 or UGT1A6 or UGT1A4 or UGT1A3 or UGT1A5 or UGT2B10 or UGT2B15 or UGT2B28 or UGT1A7 or UGT1A10 or UGT1A1
   Evidence: PMID 2627761, 7410532, 8070342, 9633995

125. Glutathione Transferase, EC 2.5.1.18
   Reduced Glutathione + L-Dopaquinone <=> 5-S-Glutathionyl-L-Dopa  (peroxisome)
   Genes: GSTK1
   Evidence: PMID 10903891

126. NADPH:Quinone Reductase, EC 1.6.5.5
   NADPH + 2 Noradrenochrome <=> H+ + NADP+ + 2 Noradrenochrome O-Semiquinone  (cytosol)
   Evidence: PMID 9164836

127. Glutathione Transferase, EC 2.5.1.18
   Reduced Glutathione + Adrenochrome <=> 5-S-Glutathionyl-Adrenochrome Hydroquinone  (peroxisome)
   Genes: GSTK1
   Evidence: PMID 9038184, 9164836

128. Glutathione Transferase, EC 2.5.1.18
   Reduced Glutathione + Noradrenochrome <=> 5-S-Glutathionyl-Noradrenochrome Hydroquinone  (peroxisome)
   Genes: GSTK1
   Evidence: PMID 9038184, 9164836

129. Glutathione Transferase, EC 2.5.1.18
   Reduced Glutathione + L-Dopachromate <=> 5-S-Glutathionyl-Dopachrome Hydroquinone  (peroxisome)
   Genes: GSTK1
   Evidence: PMID 10903891

130. Glutathione Transferase, EC 2.5.1.18
   Reduced Glutathione + Dopaminochrome <=> 5-S-Glutathionyl-Aminochrome Reduced  (peroxisome)
   Genes: GSTK1
   Evidence: PMID 10783391, 12042665, 12618591, 12720545, 14742434, 1885604, 2034681, 2345169, 7587384, 7789971, 8276420, 8307579, 8473333, 8617495, 8703034, 9278457, 9396740, 9417084, 9480897, 9503014

131. Peroxidase, EC 1.11.1.7
   Hydrogen Peroxide + Dopamine <=> 2 H2O + Dopamine O-Quinone  (lysosome)
   Genes: MPO or PRDX6
   Evidence: PMID 9164836

132. Peroxidase, EC 1.11.1.7
   Hydrogen Peroxide + Dopamine <=> 2 H2O + Dopamine O-Quinone  (peroxisome)
   Evidence: PMID 9164836

133. Glutathione Transferase, EC 2.5.1.18
   Reduced Glutathione + Dopamine O-Quinone <=> 5-S-Glutathionyl-Dopamine  (peroxisome)
   Genes: GSTK1
   Evidence: PMID 10903891, 9164836

134. Tyrosinase, EC 1.14.18.1
   Oxygen + Hordenine => H2O + N,N-Dimethyldopaminequinone  (cytosol)
   Evidence: PMID 10620346

135. RE3263
   N,N-Dimethyldopaminequinone <=> 2 H+ + N,N-Dimethylindoliumolate  (cytosol)
   Evidence: PMID 10620346

136. Tyrosinase, EC 1.14.18.1
   Oxygen + Hordenine => H2O + N,N-Dimethyldopaminequinone  (Golgi apparatus)
   Genes: TYR
   Evidence: PMID 10620346

137. Tyrosinase, EC 1.14.18.1
   Oxygen + Hordenine => H2O + N,N-Dimethyldopaminequinone  (lysosome)
   Genes: TYR
   Evidence: PMID 10620346

138. Methionine Synthase, EC 2.1.1.13
   Norepinephrine => 5 H+ + Noradrenochrome  (endoplasmic reticulum)

139. Formation of Tyraminium
   Oxygen + H+ + NADPH + 2-Phenylethanaminium => H2O + NADP+ + Tyramine  (cytosol)
   Evidence: PMID 23683503
   Note: Phenylethylamine produces tyramine via alterantive dopamine biosysnthesis pathway

140. Acetylation of Tyrosine, EC 2.3.1.1
   Acetyl Coenzyme A + L-Tyrosine => H+ + CoA + N-Acetyl-Tyrosine  (mitochondrion)
   Evidence: PMID 7705801, 2507878, 11005799
   Note: N-acetyl-tyrosine is a urinary biomarker for IEMs

141. Acetylation of 3-Methoxy-Tyrosine
   Acetyl Coenzyme A + 3-O-Methyldopa => H+ + CoA + N-Acetylvanilalanine  (mitochondrion)
   Note: Aromatic l-aminoacid decarboxylase (AADC) deficiency is a neurotransmitter defect leading to a combined deficiency of catecholamines and serotonin. Patients are usually detected in infancy due to developmental delay, hypotonia, and extrapyramidal movements. Diagnosis is based on an abnormal neurotransmitter metabolite profile in CSF and reduced AADC activity in plasma. An elevation of vanillactic acid (VLA) has been described as the only abnormality detected in organic acid analysis (OA) of urine. We report a patient who presented in the neonatal period with lethargy, hypotonia, metabolic acid

142. Gamma-Glutamyltransferase, EC 2.3.2.2
   H2O + 5-S-Glutathionyl-L-Dopa <=> L-Glutamate + 5-S-Cysteinylglycine Dopa  (extracellular space)
   Genes: GGT5
   Evidence: PMID 9195564
   Note: This reaction is catalyzed by gamma-glutamyl transpeptidase and N-acetyltransferase.

143. Cysteinylglycine Dipeptidase
   H2O + 5-S-Cysteinylglycine Dopa => Glycine + 5-S-Cysteinyldopa  (extracellular space)
   Evidence: PMID 9195564
   Note: No evidence, from the papers it says that it is the n-acetylransferase catalysing this reaction, but it is not possible. The dipeptidase is a high probable choice.

144. Iodide:Hydrogen-Peroxide Oxidoreductase 2, EC 1.11.1.8
   3-Iodo-L-Tyrosine + Iodine => H+ + Iodide + 3,5-Diiodo-L-Tyrosine  (cytosol)
   Genes: TPO or TPO or TPO or TPO or TPO
   Evidence: PMID 2997169
   Note: SAB H + I instead of HI

145. Iodide:Hydrogen-Peroxide Oxidoreductase 3, EC 1.11.1.8
   Hydrogen Peroxide + 3-Iodo-L-Tyrosine + 3,5-Diiodo-L-Tyrosine => 2 H2O + 2-Aminoacrylic Acid + 3,3,5-Triiodo-L-Thyronine  (cytosol)
   Genes: TPO or TPO or TPO or TPO or TPO
   Evidence: PMID 2997169, 3153466, 3475693

146. Triiodothyronine Sulfotransferase, EC 2.8.2.1
   3'-Phosphoadenylyl Sulfate + 3,3,5-Triiodo-L-Thyronine => H+ + Adenosine 3,5-Bismonophosphate + Triiodothyronine Sulfate  (cytosol)
   Genes: SULT1A1 or SULT1A1 or SULT1A1 or SULT1A1 or SULT1A1 or SULT1A3
   Evidence: PMID 11535246, 15293241
   Note: RS/TV (6/14/05)

147. Glucuronosyltransferase, EC 2.4.1.17
   Uridine-5'-Diphosphate-Glucuronate + 3,3,5-Triiodo-L-Thyronine => H+ + Uridine Diphosphate + 3,5,3-Triiodo-L-Thyronine-Beta-D-Glucuronoside  (cytosol)
   Genes: UGT1A1
   Evidence: PMID 7263841, 8405382

148. Iodide:Hydrogen-Peroxide Oxidoreductase 4, EC 1.11.1.8
   Hydrogen Peroxide + 2 3,5-Diiodo-L-Tyrosine => 2 H2O + 2-Aminoacrylic Acid + L-Thyroxine  (cytosol)
   Genes: TPO or TPO or TPO or TPO or TPO
   Evidence: PMID 2997169, 3153466, 3475693

149. Glucuronosyltransferase, EC 2.4.1.17
   Uridine-5'-Diphosphate-Glucuronate + L-Thyroxine => H+ + Uridine Diphosphate + 3,5,3,5-Tetraiodo-L-Thyronine-Beta-D-Glucuronoside  (cytosol)
   Genes: UGT1A1
   Evidence: PMID 7263841, 8405382

150. Thyroid Peroxidase, EC 1.11.1.7
   Hydrogen Peroxide + 2 H+ + 2 Iodide => 2 H2O + Iodine  (cytosol)
   Genes: TPO or TPO or TPO or TPO or TPO
   Evidence: PMID 3153466, 3475693

151. Iodide:Hydrogen-Peroxide Oxidoreductase, EC 1.11.1.8
   Iodine + L-Tyrosine => H+ + Iodide + 3-Iodo-L-Tyrosine  (cytosol)
   Genes: TPO or TPO or TPO or TPO or TPO
   Evidence: PMID 2997169, 3153466, 3475693
   Note: SAB different because now HI = H + I due to pKa of -10

Subsystem: Tyrosine metabolism